Organism: Mus musculus

Receptors in cell-cell communication lists:
Aqp1 (Aquaporin-1): listed by OmniPath ligrecextra; PMID 16713569, 16189514
Catsper1 (Cation channel sperm-associated protein 1): listed by OmniPath ligrecextra; PMID 16713569, 16189514, 25416956, 32296183
Cldn2 (Claudin-2): listed by OmniPath ligrecextra; PMID 16713569, 16189514
Cntfr (Ciliary neurotrophic factor receptor subunit alpha): listed by OmniPath ligrecextra; PMID 16713569, 16189514
Dlk2 (Protein delta homolog 2): listed by OmniPath ligrecextra; PMID 16713569, 16189514
Lingo1 (Leucine-rich repeat and immunoglobulin-like domain-containing nogo receptor-interacting protein 1): listed by OmniPath ligrecextra; PMID 16713569, 16189514
Pdgfrb (Platelet-derived growth factor receptor beta): listed by OmniPath ligrecextra; PMID 16713569, 16189514
Plscr4 (Phospholipid scramblase 4): listed by OmniPath ligrecextra; PMID 16713569, 16189514

Ligand: B1AQ90